Thiamine metabolism in an organism that the file does not name
Subsystem of Published model mus_musculus, a genome-scale metabolic model of an organism that the file does not name. It holds 6 reactions.
The model file names no subsystems; reactions are grouped by the subsystem or pathway that their identifiers have in BiGG, VMH, KEGG or MetaCyc, so a group may be only a fragment of its pathway.

reaction | equation | compartment | EC | gene rule | PMID
thiamin phosphatase, extracellular | H2O + Thiamin monophosphate -> Thiamin | cytosol | - | - | -
ATP:thiamin pyrophosphotransferase | ATP + Thiamin -> AMP + Thiamin diphosphate | cytosol | - | - | -
ATP:thiamin pyrophosphotransferase | ATP + Thiamin diphosphate -> ADP + Thiamin triphosphate | cytosol | - | - | -
Thiamin-triphosphate phosphohydrolase | H2O + Thiamin triphosphate -> Thiamin diphosphate | cytosol | - | - | -
thiamin phosphatase, extracellular | H2O_mt [cytosol] + Thiamin monophosphate_mt [mitochondria] -> Orthophosphate_mt [mitochondria] + Thiamin_mt [mitochondria] | several | - | - | -
L-cysteine:[ThiI] sulfurtransferase | L-Cysteine + C15811 -> L-Alanine + C15812 | cytosol | - | - | -